Organism: Mesocricetus auratus
Source: iPTMnet
Note: the organism is that of the substrates

Substrates (phosphorylation sites) (1):
- Vim (vimentin): S55 (UniProt); PMID 2019567

Enzyme: CDK1
